MNXR166408: reaction in the MetaNetX namespace

Reaction: (2E)-geranyl diphosphate = diphosphate + beta-phellandrene
Mass and charge balanced.
Compounds:
- (2E)-geranyl diphosphate (MNXM100; chebi:58057), C10H17O7P2, charge -3, SMILES CC(C)=CCC/C(C)=C/COP(=O)([O-])OP(=O)([O-])[O-]
- diphosphate (MNXM11; chebi:33019), HO7P2, charge -3, SMILES [H]OP(=O)([O-])OP(=O)([O-])[O-]
- beta-phellandrene (MNXM1958; chebi:48741), C10H16, charge 0, SMILES C=C1C=CC(C(C)C)CC1

The same reaction in each source database:
- Rhea 25504: (2E)-geranyl diphosphate = beta-phellandrene + diphosphate
